superpathway of glycol metabolism and degradation

Source: MetaCyc pathway diagram

Processes:
1. NAD+ + ethylene glycol <=> H+ + NADH + glycolaldehyde
   catalysed by: YLL056C (inhibited by Cu2+, Ni2+, Ca2+, Zn2+, Mn2+); FucO (needs or is activated by Fe2+) (inhibited by Zn2+)
2. H2O + NAD+ + glycolaldehyde => NADH + 2 H+ + glycolate
   catalysed by: AldA (inhibited by Zn2+, glycolaldehyde)
3. glycolate + A => glyoxylate + A(H2)
   catalysed by: glycolate dehydrogenase (GlcF, GlcD, GlcE) (inhibited by p-chloromercuribenzoate, Hg2+, Zn2+, potassium cyanide, copper sulfate); glycolate oxidase; AT5G06580 [cytoplasm]
4. glyoxylate + H2O + acetyl-CoA => coenzyme A + H+ + (S)-malate
   catalysed by: GlcB [plasma membrane] (needs or is activated by Mn2+ [plasma membrane], Mg2+ [plasma membrane]) (inhibited by 3-bromopyruvate [plasma membrane], oxalate [plasma membrane], (S)-malate [plasma membrane], phosphoenolpyruvate [plasma membrane]); GlcB (needs or is activated by Mg2+) (inhibited by pyruvate, oxalate, glycolate); malate synthase; YIR031C; malate/β-methylmalate synthase; AceB (needs or is activated by Mg2+) (inhibited by oxalate, pyruvate); GlcB [plasma membrane]; MLS; YNL117W
5. H+ + 2 glyoxylate => tartronate semialdehyde + CO2
   catalysed by: Gcl (needs or is activated by a -SH Compound, K+, Na+, ammonium chloride, thiamine diphosphate, FAD, Mg2+) (inhibited by ubiquinone-0, p-hydroxymercuribenzoate, Hg2+, Cu2+, dithionite)
6. tartronate semialdehyde + NADH + H+ <=> NAD+ + D-glycerate
   catalysed by: GlxR
7. ATP + D-glycerate => ADP + 2-phospho-D-glycerate + H+
   catalysed by: glycerate 2-kinase; glycerate 2-kinase (needs or is activated by ammonium, K+); GckA; GarK; GlxK

Identifier: GLYCOL-GLYOXDEG-PWY
